Doxorubicin
Cricetulus griseus, Comparative Toxicogenomics Database, MeSH D004317

Doxorubicin results in increased activity of protein:
- CASP3 (PMID 16215684)

Doxorubicin results in increased phosphorylation of protein:
- H2AX (PMID 31103741)

Interactions in context:
- acetyl-aspartyl-glutamyl-valyl-aspartal inhibits the reaction [Doxorubicin results in increased activity of CASP3 protein] (PMID 16215684)
